A logical model

- TXN: level 1 if csa96 = 1 and sa388 = 1; otherwise 0
   inputs: TXN/MAP3K5_complex (activates), ROS_simple_molecule (activates)
   References_begin: TNF-dependent production of ROS triggers the dissociation of Trx from ASK1. PMID:12655147 References_end
- ROS_simple_molecule: level 1 if csa75 = 1 or csa72 = 1; otherwise 0
   inputs: TNFRSF1B/TRAF2_complex (activates), TNFRSF1A/TRADD/TRAF2_complex (activates)
   References_begin: TRAF2 activation triggers a ROS pulse that causes the dissociation of Trx from ASK1. PMID:11274345 References_end References_begin: TRAF2 activation triggers a ROS pulse that causes the dissociation of Trx from ASK1. PMID:11274345 References_end
- MAP2K4_phosphorylated_phosphorylated: level 1 if csa89 = 1 or csa100 = 1 or csa91 = 1 or csa98 = 1 or csa82 = 1 or csa95 = 1 or sa530 = 1; otherwise 0
   inputs: RTK/GRB2/SOS/RAS/MAP3K1_complex (activates), RTK/GRB2/SOS/RAS/MAP3K2_3_complex (activates), TNFRSF1A/TRADD/TRAF2/RIP1K/MAP3K5_complex (activates), TNFRSF1B/TRAF2/MAP3K5_complex (activates), TGFBR1/TGFBR2/TAB/MAP3K7_complex (activates), GADD45/MAP3K4_complex (activates), TAOK_phosphorylated (activates)
   References_begin: MLK3 and MLK2, two MAP3Ks of JNK pathway, can interact with Rac1 in a GTP-dependent manner. MEKK2 and MEKK3 can activate JNK, p38 and ERK pathways. TAO kinases are novel MAP3Ks that specifically regulate p38s. ASK1 is a MAP3K and can activate both JNK and p38 pathways. MEKK1 selectively activates the endogenous JNK pathway. MEKK1 can activate MEK4 and MEK7 in vivo. MEKK4 is a MAP3K and can activate both JNK and p38 pathways. TAK1 is a MAP3K. It is able to activate both JNK and p38 pathways. Endogenous TAK1 is activated by TGF-beta, IL-1 and TNF. TAK1 can phosphorylate and act
- MAP2K3_phosphorylated_phosphorylated: level 1 if csa91 = 1 or csa98 = 1 or sa530 = 1 or csa95 = 1; otherwise 0
   inputs: TNFRSF1A/TRADD/TRAF2/RIP1K/MAP3K5_complex (activates), TNFRSF1B/TRAF2/MAP3K5_complex (activates), TAOK_phosphorylated (activates), GADD45/MAP3K4_complex (activates)
   References_begin: MLK3 and MLK2, two MAP3Ks of JNK pathway, can interact with Rac1 in a GTP-dependent manner. MEKK2 and MEKK3 can activate JNK, p38 and ERK pathways. TAO kinases are novel MAP3Ks that specifically regulate p38s. ASK1 is a MAP3K and can activate both JNK and p38 pathways. MEKK1 selectively activates the endogenous JNK pathway. MEKK1 can activate MEK4 and MEK7 in vivo. MEKK4 is a MAP3K and can activate both JNK and p38 pathways. TAK1 is a MAP3K. It is able to activate both JNK and p38 pathways. Endogenous TAK1 is activated by TGF-beta, IL-1 and TNF. TAK1 can phosphorylate and act
- p38_phosphorylated_phosphorylated_Cytoplasm: level 1 if sa395 = 1 or sa403 = 1; otherwise 0
   inputs: MAP2K3_phosphorylated_phosphorylated (activates), MAP2K6_phosphorylated_phosphorylated (activates)
   References_begin: MEK3 and MEK6 are high selective for p38 activation (by phosphorylation). PMID:11274345 References_end
- JNK: level 1 if sa399 = 1; otherwise 0
   inputs: JNK_phosphorylated_phosphorylated_Cytoplasm (activates)
   References_begin: p38 is able to suppress RAS-dependent JNK activation (probably through PRAK and MK2). PMID:10978313 References_end
- JNK_phosphorylated_phosphorylated_Cytoplasm: level 1 if (sa394 = 1 or sa401 = 1) and sa398 = 1; otherwise 0
   inputs: JNK (activates), MAP2K4_phosphorylated_phosphorylated (activates), MAP2K7_phosphorylated_phosphorylated (activates)
   References_begin: MEK4 and MEK7 can activate all JNK isoforms (by phosphorylation). PMID:11274345 References_end
- MAP2K7_phosphorylated_phosphorylated: level 1 if csa89 = 1 or csa90 = 1 or csa100 = 1 or csa92 = 1 or csa97 = 1 or csa94 = 1 or csa91 = 1 or csa98 = 1 or sa530 = 1; otherwise 0
   inputs: RTK/GRB2/SOS/RAS/MAP3K1_complex (activates), TNFRSF1A/TRADD/TRAF2/RIP1K/MAP3K1_complex (activates), RTK/GRB2/SOS/RAS/MAP3K2_3_complex (activates), TNFRSF1A/TRADD/TRAF2/RIP1K/MAP3K2_3_complex (activates), TNFRSF1B/TRAF2/MAP3K1_complex (activates), TNFRSF1B/TRAF2/MAP3K2_3_complex (activates), TNFRSF1A/TRADD/TRAF2/RIP1K/MAP3K5_complex (activates), TNFRSF1B/TRAF2/MAP3K5_complex (activates), TAOK_phosphorylated (activates)
   References_begin: MLK3 and MLK2, two MAP3Ks of JNK pathway, can interact with Rac1 in a GTP-dependent manner. MEKK2 and MEKK3 can activate JNK, p38 and ERK pathways. TAO kinases are novel MAP3Ks that specifically regulate p38s. ASK1 is a MAP3K and can activate both JNK and p38 pathways. MEKK1 selectively activates the endogenous JNK pathway. MEKK1 can activate MEK4 and MEK7 in vivo. MEKK4 is a MAP3K and can activate both JNK and p38 pathways. TAK1 is a MAP3K. It is able to activate both JNK and p38 pathways. Endogenous TAK1 is activated by TGF-beta, IL-1 and TNF. TAK1 can phosphorylate and act
- MAP2K6_phosphorylated_phosphorylated: level 1 if csa100 = 1 or csa92 = 1 or csa93 = 1 or csa94 = 1 or csa85 = 1 or csa91 = 1 or csa98 = 1 or csa83 = 1 or csa82 = 1 or csa95 = 1 or sa530 = 1; otherwise 0
   inputs: RTK/GRB2/SOS/RAS/MAP3K2_3_complex (activates), TNFRSF1A/TRADD/TRAF2/RIP1K/MAP3K2_3_complex (activates), TNFRSF1A/TRADD/TRAF2/RIP1K/MAP3K7_complex (activates), TNFRSF1B/TRAF2/MAP3K2_3_complex (activates), TNFRSF1B/TRAF2/MAP3K7_complex (activates), TNFRSF1A/TRADD/TRAF2/RIP1K/MAP3K5_complex (activates), TNFRSF1B/TRAF2/MAP3K5_complex (activates), IL1R1/IRAK1/MYD88/TRAF6/MAP3K7_complex (activates), TGFBR1/TGFBR2/TAB/MAP3K7_complex (activates), GADD45/MAP3K4_complex (activates), TAOK_phosphorylated (activates)
   References_begin: MLK3 and MLK2, two MAP3Ks of JNK pathway, can interact with Rac1 in a GTP-dependent manner. MEKK2 and MEKK3 can activate JNK, p38 and ERK pathways. TAO kinases are novel MAP3Ks that specifically regulate p38s. ASK1 is a MAP3K and can activate both JNK and p38 pathways. MEKK1 selectively activates the endogenous JNK pathway. MEKK1 can activate MEK4 and MEK7 in vivo. MEKK4 is a MAP3K and can activate both JNK and p38 pathways. TAK1 is a MAP3K. It is able to activate both JNK and p38 pathways. Endogenous TAK1 is activated by TGF-beta, IL-1 and TNF. TAK1 can phosphorylate and act
- MAPKAPK_phosphorylated: level 1 if sa397 = 1; otherwise 0
   inputs: p38_phosphorylated_phosphorylated_Cytoplasm (activates)
   References_begin: MAPKAPK2 and MAPKAPK3 are phosphorylated and activated by p38alpha and p38 beta. PMID:11274345 References_end
- MNK_phosphorylated: level 1 if sa397 = 1 or sa259 = 1; otherwise 0
   inputs: p38_phosphorylated_phosphorylated_Cytoplasm (activates), ERK_phosphorylated_phosphorylated_Cytoplasm (activates)
   References_begin: MNKs are cytoplasmic targets of ERK and p38. PMID:15187187 References_end
- MAX_phosphorylated: level 1 if sa397 = 1; otherwise 0
   inputs: p38_phosphorylated_phosphorylated_Cytoplasm (activates)
   References_begin: MAX is phosphorylated by p38, through complex formation (not represented here). PMID:11274345 References_end
- MYC: level 1 if sa682 = 1; otherwise 0
   inputs: MYC_gene (activates)
   References_begin: Translation References_end
- NFAT_phosphorylated: level 1 if sa423 = 1 and sa399 = 1; otherwise 0
   inputs: NFAT_Cytoplasm (activates), JNK_phosphorylated_phosphorylated_Cytoplasm (activates)
   References_begin: JNK could phosphorylate NFAT4 and NFAT2, inhibiting their nuclear translocation. PMID:11274345 References_end
- NFAT_Nucleus: level 1 if sa423 = 1; otherwise 0
   inputs: NFAT_Cytoplasm (activates)
   References_begin: JNK could phosphorylate NFAT4 and NFAT2, inhibiting their nuclear translocation. PMID:11274345 References_end
- TAOK_phosphorylated: level 1 if sa678 = 1; otherwise 0
   inputs: ATM (activates)
   References_begin: Ataxia telangiectasia mutated (ATM) is activated in response to DNA damage and directly phosphorylates TAOK. PMID:18855897 References_end
- FOS_phosphorylated: level 1 if (sa325 = 1 or sa260 = 1) and sa254 = 1; otherwise 0
   inputs: FOS (activates), RSK_phosphorylated (activates), ERK_phosphorylated_phosphorylated_Nucleus (activates)
   References_begin: Phosphorylation by both ERKs and their downstream RSKs can stabilise the c-Fos protein for several hours. The combination of these phosphorylations allows c-Fos sustained activity. PMID:16393692 References_end
- JUN_phosphorylated: level 1 if sa551 = 1; otherwise 0
   inputs: JNK_phosphorylated_phosphorylated_Nucleus (activates)
   References_begin: JNKs are the dominant kinases responsible for stress- and TNF-activated c-Jun phosphorylation. PMID:11274345 References_end
- ATF2_phosphorylated: level 1 if sa550 = 1 or sa551 = 1; otherwise 0
   inputs: p38_phosphorylated_phosphorylated_Nucleus (activates), JNK_phosphorylated_phosphorylated_Nucleus (activates)
   References_begin: ATF2 is a nuclear p38 target. ATF2 is a nuclear JNK target. PMID:20506250, PMID:11274345 References_end
- TP53: level 1 if (sa679 = 1 or sa700 = 1) and sa544 = 1; otherwise 0
   inputs: TP53_phosphorylated (activates), MDM2 (activates), AKT_phosphorylated (activates)
   References_begin: The Mdm2 protein is involved in an autoregulatory feedback loop with p53, thus controlling its activity. Increased p53 levels transactivate the MDM2 promoter causing its upregulation. The translated protein then binds to p53 and transports it to the proteasome for ubiquitin-mediated degradation. Effective recruitment of Akt by appropriate survival signals may lead to activation of Mdm2, inactivation of p53, and eventually inhibition of p53-dependent apoptosis. PMID:17158541, PMID:11850850 References_end
- TP53_phosphorylated: level 1 if (sa550 = 1 or sa678 = 1) and sa543 = 1; otherwise 0
   inputs: TP53 (activates), p38_phosphorylated_phosphorylated_Nucleus (activates), ATM (activates)
   References_begin: p53 is a nuclear p38 target. Activated p38 phosphorylates p53 at several residues, including Ser33, and thereby increases the transcriptional activity of p53. ATM phosphorylates p53 at ser15 and stabilize it. PMID:20506250, PMID:21614932, PMID:15140942 References_end
- DUSP1_don't care: level 1 if sa552 = 1 and sa388 = 1; otherwise 0
   inputs: DUSP1 (activates), ROS_simple_molecule (activates)
   References_begin: TNF-induced ROS cause oxidation and inhibition of DUSP1 and DUSP5. PMID:15766528 References_end
- p38_phosphorylated_phosphorylated_Nucleus: level 1 if sa397 = 1; otherwise 0
   inputs: p38_phosphorylated_phosphorylated_Cytoplasm (activates)
   References_begin: Modelling choices: - nuclear shuttling of activated p38 is assumed, similarly to ERK References_end
- JNK_phosphorylated_phosphorylated_Nucleus: level 1 if sa399 = 1; otherwise 0
   inputs: JNK_phosphorylated_phosphorylated_Cytoplasm (activates)
   References_begin: Modelling choices: - nuclear shuttling of activated JNK is assumed, similarly to ERK References_end
- DUSP1: level 1 if sa655 = 1; otherwise 0
   inputs: DUSP1_gene (activates)
   References_begin: Translation References_end
- DUSP5_don't care: level 1 if sa248 = 1 and sa388 = 1; otherwise 0
   inputs: DUSP5 (activates), ROS_simple_molecule (activates)
   References_begin: TNF-induced ROS cause oxidation and inhibition of DUSP1 and DUSP5. PMID:15766528 References_end
- MEK_phosphorylated_phosphorylated: level 1 if (csa92 = 1 or csa94 = 1 or csa100 = 1 or sa712 = 1) and sa264 = 1; otherwise 0
   inputs: MEK (activates), TNFRSF1A/TRADD/TRAF2/RIP1K/MAP3K2_3_complex (activates), TNFRSF1B/TRAF2/MAP3K2_3_complex (activates), RTK/GRB2/SOS/RAS/MAP3K2_3_complex (activates), RAF1_phosphorylated_Cytoplasm (activates)
   References_begin: MLK3 and MLK2, two MAP3Ks of JNK pathway, can interact with Rac1 in a GTP-dependent manner. MEKK2 and MEKK3 can activate JNK, p38 and ERK pathways MLK3 has the potential to positively regulate the ERK/MAPK pathway by directly phosphorylating and activating MEK. PMID:11274345, PMID:12738796 References_end
- PPP2CA_unknown: level 1 if sa397 = 1; otherwise 0
   inputs: p38_phosphorylated_phosphorylated_Cytoplasm (activates)
   References_begin: MEK is continuously dephosphorylated by PP2A (PPP2CA), whose activity is stimulated by p38: p38 activity increases the physical association between PP2A and MEK/ERK complex. PMID:18039929 References_end
- BCL2_gene: level 1 if sa330 = 1; otherwise 0
   inputs: CREB1_phosphorylated (activates)
   References_begin: CREB target genes (c-FOS, EGR-1, MKP1, BCL2, MMP13). PMID:19815709 References_end
- FOS_gene: level 1 if sa330 = 1 or sa251 = 1; otherwise 0
   inputs: CREB1_phosphorylated (activates), ELK1_phosphorylated (activates)
   References_begin: CREB target genes (c-FOS, EGR-1, MKP1, BCL2, MMP13). PMID:19815709 References_end References_begin: ELK1 induces c-fos expression. PMID:11274345 References_end
- EGR1_gene: level 1 if sa330 = 1; otherwise 0
   inputs: CREB1_phosphorylated (activates)
   References_begin: CREB target genes (c-FOS, EGR-1, MKP1, BCL2, MMP13). PMID:19815709 References_end
- DUSP1_gene: level 1 if sa330 = 1; otherwise 0
   inputs: CREB1_phosphorylated (activates)
   References_begin: CREB target genes (c-FOS, EGR-1, MKP1, BCL2, MMP13). PMID:19815709 References_end
- MMP13_gene: level 1 if sa330 = 1; otherwise 0
   inputs: CREB1_phosphorylated (activates)
   References_begin: CREB target genes (c-FOS, EGR-1, MKP1, BCL2, MMP13). PMID:19815709 References_end
- GADD45_gene: level 1 if sa544 = 1 or csa108 = 1 or csa109 = 1; otherwise 0
   inputs: TP53_phosphorylated (activates), Smad2/Smad4_complex (activates), Smad3/Smad4_complex (activates)
   References_begin: Expression of GADD45 is the culmination of a signaling pathway that requires prior expression of the tumor suppressor protein p53 which trans-activates the GADD45 gene. PMID:11274345 References_end References_begin: Activation of p38 by TGF-β is mediated mainly by Smad-dependent GADD45β expression and by its subsequent activation of MTK1. PMID:21614932 References_end References_begin: Activation of p38 by TGF-β is mediated mainly by Smad-dependent GADD45β expression and by its subsequent activation of MTK1. PMID:21614932 References_end
- CDKN1A_gene: level 1 if sa544 = 1 or sa707 = 1; otherwise 0
   inputs: TP53_phosphorylated (activates), STAT1_unknown (activates)
   References_begin: p53 target genes: p21WAF1, MDM2, PERP, NOXA, GADD45, DDB2. PMID:15856024 References_end References_begin: Cell growth arrest is induced by STAT1 through cyclin-dependent kinase inhibitor p21 WAF1/CIP1. PMID:8614832 References_end
- MDM2_gene: level 1 if sa544 = 1 and sa681 = 0; otherwise 0
   inputs: TP53_phosphorylated (activates), p14 (inhibits)
   References_begin: p53 target genes: p21WAF1, MDM2, PERP, NOXA, GADD45, DDB2. The MDM2 gene is transcriptionally inhibited by p14. PMID:15856024, PMID:17158541 References_end
- PERP_gene: level 1 if sa544 = 1; otherwise 0
   inputs: TP53_phosphorylated (activates)
   References_begin: p53 target genes: p21WAF1, MDM2, PERP, NOXA, GADD45, DDB2. PMID:15856024 References_end
- PMAIP1_gene: level 1 if sa544 = 1; otherwise 0
   inputs: TP53_phosphorylated (activates)
   References_begin: p53 target genes: p21WAF1, MDM2, PERP, NOXA, GADD45, DDB2. PMID:15856024 References_end
- DDB2_gene: level 1 if sa544 = 1; otherwise 0
   inputs: TP53_phosphorylated (activates)
   References_begin: p53 target genes: p21WAF1, MDM2, PERP, NOXA, GADD45, DDB2. PMID:15856024 References_end
- growth arrest_unknown: level 1 if sa702 = 1; otherwise 0
   inputs: p21 (activates)
   References_begin: Cell growth arrest is induced by STAT1 through cyclin-dependent kinase inhibitor p21 WAF1/CIP1. PMID:8614832 References_end
- apoptosis_unknown: level 1 if sa340 = 1 or sa278 = 1 or sa686 = 1 or sa661 = 1 or sa660 = 1; otherwise 0
   inputs: BAD (activates), CASP3 (activates), FOXO3_phosphorylated (activates), PMAIP1_gene (activates), PERP_gene (activates)
   References_begin: A mitochondrial pool of Raf-1 (C-RAF) molecules, which do not activate MEK, reportedly exert their prosurvival effects upstream of cytochrome c release by phosphorylating the pro-apoptotic Bcl-2 family member Bad. Phosphorylation of Bad results in its translocation to the cytosol and ultimately in the inhibition of cytochrome c release. PMID:12107820 References_end References_begin: Activated caspase-9 cleaves and activates caspase-3, leading to apoptosis. PMID:9390557 References_end References_begin: FOXO3a promotes apoptosis through activation of PUMA. PMID:20978166 Referen
- proliferation_unknown: level 1 if sa420 = 1 and sa419 = 1 and sa343 = 0 or sa692 = 1; otherwise 0
   inputs: MYC (activates), MAX_phosphorylated (activates), GSK3B_Cytoplasm (inhibits), p70_phosphorylated (activates)
   References_begin: MAX interacts with the transcription factor c-Myc enabling c-Myc to trans-activate at least a subset of its target genes. GSK3 is constitutively active in unstimulated cells and phosphorylates many proteins (including glycogen synthase, c-Myc, and cyclin D) to keep them in inactive states or promote their degradation. PMID:11274345, PMID:12040186 References_end References_begin: PDK1 is a PI3K target, leading to activation of p70 and subsequent cell growth. PMID:12040186 References_end
- MDM2: level 1 if sa659 = 1; otherwise 0
   inputs: MDM2_gene (activates)
   References_begin: Translation References_end
- CDKN2A_gene: level 1 if sa420 = 1; otherwise 0
   inputs: MYC (activates)
   References_begin: MYC activates p14 PMID:17158541 References_end
- p14: level 1 if sa680 = 1; otherwise 0
   inputs: CDKN2A_gene (activates)
   References_begin: Translation References_end
- MYC_gene: level 1 if sa328 = 1; otherwise 0
   inputs: MSK_phosphorylated (activates)
   References_begin: Translocation of ERK into the nucleus activates the mitogen activated and stress-activated protein kinase 1 (MSK1), a histone H3 kinase that can relax chromatin, thus making it more transcriptionally accessible. This alteration in the chromatin state induces MYC, a gene that encodes the c-Myc protein, a transcription factor that controls the cell cycle. PMID:17158541 References_end
- MST1_phosphorylated: level 1 if sa551 = 1; otherwise 0
   inputs: JNK_phosphorylated_phosphorylated_Nucleus (activates)
   References_begin: JNK phosphorylates MST1 at serine 82, which leads to the enhancement of MST1 activation. The activation of MST1 phosphorylates FOXO3 at serine 207 and promotes cell death. PMID:20028971 References_end
- FOXO3_phosphorylated: level 1 if sa684 = 1 and sa700 = 0; otherwise 0
   inputs: MST1_phosphorylated (activates), AKT_phosphorylated (inhibits)
   References_begin: JNK phosphorylates MST1 at serine 82, which leads to the enhancement of MST1 activation. The activation of MST1 phosphorylates FOXO3 at serine 207 and promotes cell death. Phosphorylation of FOXO3 by Akt creates a binding site for the 14-3-3 family of proteins. The complex of FOXO3 and 14-3-3 is retained in the cytosol, blocking transcription of genes normally stimulated by FOXO3. PMID:20028971, PMID:12040186 References_end
- p70_phosphorylated: level 1 if sa259 = 1 and sa698 = 1; otherwise 0
   inputs: ERK_phosphorylated_phosphorylated_Cytoplasm (activates), PDK1_unknown (activates)
   References_begin: PDK1 is a PI3K target, leading to activation of p70 (through phosphorylation) and subsequent cell growth. p70 activation requires both ERK cascade and PI3K/AKT cascade, at least in some cell types. PMID:12040186, PMID:11940578, PMID:10601235, PMID:11431469 References_end
- PI3K_phosphorylated: level 1 if csa113 = 1 or csa3 = 1; otherwise 0
   inputs: GRB2/GAB1_complex_Cytoplasm (csa113) (activates), RTK/Grb2/Sos/Ras_complex (activates)
   References_begin: Grb2 recruits the docking protein Gab1, which is tyrosine phosphorylated by FGFR, leading to recruitment and activation of the PI3K-Akt cell survival pathway. PI3K is a well characterised effector of RAS, through GRB2/SOS pathway. PMID:15567848, PMID:21779497 References_end
- PDK1_unknown: level 1 if sa696 = 1; otherwise 0
   inputs: PI3K_phosphorylated (activates)
   References_begin: PDK1 is a PI3K target, leading to activation of p70 and subsequent cell growth. Signaling proteins with pleckstrin-homology (PH) domains accumulate at sites of PI3K activation by directly binding to PI(3,4,5)P3. Of particular interest are the protein serine-threonine kinases Akt and phosphoinositide-dependent kinase 1 (PDK1). Association with PI(3,4,5)P3 at the membrane brings these proteins into proximity and facilitates phosphorylation of Akt by PDK1. This phosphorylation stimulates the catalytic activity of Akt, resulting in the phosphorylation of a host of other proteins
- AKT_phosphorylated: level 1 if sa698 = 1 and sa720 = 0; otherwise 0
   inputs: PDK1_unknown (activates), PTEN (inhibits)
   References_begin: PDK1 is a PI3K target, leading to activation of p70 and subsequent cell growth. Signaling proteins with pleckstrin-homology (PH) domains accumulate at sites of PI3K activation by directly binding to PI(3,4,5)P3. Of particular interest are the protein serine-threonine kinases Akt and phosphoinositide-dependent kinase 1 (PDK1). Association with PI(3,4,5)P3 at the membrane brings these proteins into proximity and facilitates phosphorylation of Akt by PDK1. This phosphorylation stimulates the catalytic activity of Akt, resulting in the phosphorylation of a host of other proteins
- p21_phosphorylated: level 1 if sa702 = 1 and sa700 = 1; otherwise 0
   inputs: p21 (activates), AKT_phosphorylated (activates)
   References_begin: p21 is a direct substrate of AKT and this may regulate the subcellular localisation of p21. Phosphorylation of p21 by AKT correlated with its exit from the nucleus and with increased cell cycle progression. PMID:11882383 References_end
- p21: level 1 if sa658 = 1; otherwise 0
   inputs: CDKN1A_gene (activates)
   References_begin: Translation References_end
- GSK3B_phosphorylated_Cytoplasm: level 1 if sa343 = 1 and sa700 = 1; otherwise 0
   inputs: GSK3B_Cytoplasm (activates), AKT_phosphorylated (activates)
   References_begin: Glycogen synthase kinase 3 (GSK3) is a target of Akt. This protein kinase is constitutively active in unstimulated cells and phosphorylates many proteins (including glycogen synthase, c-Myc, and cyclin D) to keep them in inactive states or promote their degradation. Phosphorylation of GSK3 (both alpha and beta isoforms) by Akt turns off the catalytic activity of this enzyme, resulting in the activation of pathways that are normally repressed by GSK3. PMID:12040186 References_end
- FRS2_phosphorylated: level 1 if sa22 = 1 and csa6 = 0 and sa711 = 0; otherwise 0
   inputs: RTK (activates), RTK/Grb2/Sos_complex (inhibits), SPRY_phosphorylated (inhibits)
   References_begin: FGF stimulation leads to phosphorylation of Shp2 on a tyrosine residue that forms a complex with an additional molecule of Grb2. Grb2/Sos complexes are thus recruited directly and indirectly via Shp2 upon tyrosine phosphorylation of FRS2a in response to growth factor stimulation. FGF-induced tyrosine phosphorylation of FRS2 results in complex formation with the adaptor protein Grb2 bound to Cbl by means of its SH3 domains. FGF-induced ternary complex formation among FRS2, Grb2, and Cbl results in ubiquitination and degradation of FRS2 and FGF receptor (FGFR). Spry is induced
- SPRY_phosphorylated: level 1 if sa259 = 1; otherwise 0
   inputs: ERK_phosphorylated_phosphorylated_Cytoplasm (activates)
   References_begin: Sprouty is induced by activated ERK, through phosphorylation on Tyr55. It positively regulates EGFR signalling by sequestering Cbl, whereas it negatively regulates FGFR signalling by sequestering Grb2 from FSR2. PMID:15173823 References_end
- RAF1_phosphorylated_Cytoplasm: level 1 if sa240 = 1 and csa110 = 1 and sa700 = 0; otherwise 0
   inputs: RAF1 (activates), Ca2+/DAG/PKC_complex (activates), AKT_phosphorylated (inhibits)
   References_begin: PKCalpha directly phosphorylates and activates Raf-1. Phosphorylation by Akt inhibits EGF-dependent activity of B-Raf and C-Raf. PMID:8321321, PMID:10869359 References_end
- PTEN_gene: level 1 if sa544 = 1; otherwise 0
   inputs: TP53_phosphorylated (activates)
   References_begin: p53 induces transcription of the PTEN gene and elevates cellular levels of the PTEN protein, which in turn inhibits activation of Akt. PMID:12217521 References_end
- PTEN: level 1 if sa719 = 1; otherwise 0
   inputs: PTEN_gene (activates)

This is Executable_file_for_CaSQ_derived_MAPK_model_BCC (SBML model, repository soli/trap-spaces-as-siphons). (part 3 of 3)